Relations of Homo sapiens GOPC in Comparative Toxicogenomics Database, through Pathway Commons
This database curates links between chemicals and genes. Its gene-to-gene pairs are inferred by rule, often only because both genes are linked to the same chemical, so the cited papers may not show a direct effect.

GOPC has its expression controlled by TGFB1 [PMID 30165855].
GOPC has its state changed by ABCC1 [PMID 12018890, 23052202, 26598702]; AQP9 [PMID 15336539, 16968895, 19100828, 23563754, 25953102, 26598702]; CSF3 [PMID 22940758, 26598702]; SLC2A1 [PMID 17064664, 26598702].
GOPC is affected by 17beta-estradiol [PMID 30165855]; 4,4'-sulfonyldiphenol [PMID 34186270]; Arsenic Trioxide [PMID 26598702]; Lactic Acid [PMID 30851411]; Resveratrol [PMID 23557933]; Vincristine [PMID 23649840]; acrolein [PMID 32699268]; aflatoxin B1 [PMID 27153756]; alpha-pinene [PMID 32699268]; benzo[a]pyrene diol epoxide I [PMID 26238291]; cadmium atom [PMID 35301059]; caffeine [PMID 35688186]; cisplatin [PMID 27392435]; copper(II) sulfate [PMID 19549813]; dicrotophos [PMID 28302478]; diethylstilbestrol [PMID 36621641]; doxorubicin [PMID 29803840]; ivermectin [PMID 32959892]; menadione [PMID 20044591]; methylmercury chloride [PMID 28001369]; ozone [PMID 32699268]; perfluorooctanoic acid [PMID 25868421]; sunitinib [PMID 31533062]; trichostatin A [PMID 24935251]; valproic acid [PMID 23179753, 24935251, 29154799].
GOPC is affected by volatile organic compound [PMID 32699268].